2-nitrofluoranthene
Homo sapiens, Comparative Toxicogenomics Database, MeSH C049030

2-nitrofluoranthene results in increased expression of mRNA:
- CYP1A1, CYP1A2, CYP1B1 (PMID 12107646)

Interactions in context:
- [CYP1B1 protein co-treated with POR protein] results in decreased metabolism of 2-nitrofluoranthene (PMID 11113705)
